CCL23: pathway-derived functional interactions
Reactome functional interaction network. Organism: Homo sapiens.

CCL23 is acted on by [catalysis, shared input] CYSLTR1, CYSLTR2.
CCL23 is functionally linked, without direction, to [same complex, shared input] FPR2, GNA11, GNA14, GNA15, GNAI1, GNAI2, GNAI3, GNAQ, GNAT3, GNB1, GNG2.
CCL23 is inhibited by (-) [inhibition] GPSM1, GPSM3.